A KEGG ortholog group

[Reactions catalysed]
- Acyl-carrier protein + H2O <=> Pantetheine 4'-phosphate + Apo-[acyl-carrier protein] (R01623)

[Pathways]
- Pantothenate and CoA biosynthesis (map00770)
- Metabolic pathways (map01100)

[Functional classification]
- Enzymes > 3. Hydrolases > 3.1  Acting on ester bonds > 3.1.4  Phosphoric-diester hydrolases > 3.1.4.14  this ortholog

The ortholog described above: [acyl-carrier-protein] phosphodiesterase
KEGG ortholog K28885
Symbol: pptH
EC: 3.1.4.14

[Genes in model organisms]
- Mycobacterium tuberculosis H37Rv: Rv2795c

[Cross-references]
- COG: COG1409
- GO: 0008770

[References]
- Ballinger E et al. Opposing reactions in coenzyme A metabolism sensitize Mycobacterium tuberculosis to enzyme inhibition. Science 363:363/6426/eaau8959 (2019) doi:10.1126/science.aau8959
